MNXR122041: reaction in the MetaNetX namespace

Reaction: a dihydroceramide (MNXM1108388) + a sterol 3-glucoside (MNXM9125) = an N-acyl-beta-D-glucosyl-(1<->1')-sphinganine (MNXM114351) + a sterol (MNXM740643)
Not balanced or not checked.
Compounds:
- a dihydroceramide (MNXM1108388; metacycM:CPD3DJ-82), C19H38NO3*, charge 0, SMILES [*]C(=O)N[C@@H](CO)[C@H](O)CCCCCCCCCCCCCCC
- a sterol 3-glucoside (MNXM9125; metacycM:O-Glucosylsterols), C25H41O6*, charge 0, SMILES [*]C1CCC2C3CCC4CC(OC5O[C@H](CO)[C@@H](O)[C@H](O)[C@H]5O)CCC4(C)C3CCC12C
- an N-acyl-beta-D-glucosyl-(1<->1')-sphinganine (MNXM114351; chebi:82919), C25H48NO8*, charge 0, SMILES [*]C(=O)N[C@@H](CO[C@@H]1O[C@H](CO)[C@@H](O)[C@H](O)[C@H]1O)[C@H](O)CCCCCCCCCCCCCCC
- a sterol (MNXM740643; chebi:15889), C19H31O*, charge 0, SMILES [*]C1CCC2C3CCC4CC(O)CCC4(C)C3CCC12C
EC numbers: 2.4.1

The same reaction in each source database:
- MetaCyc RXN-7801: a dihydroceramide + a sterol 3-glucoside => a beta-D-glucosyl-N-acylsphinganine + a sterol
